The Complex I Integral Membrane Chaperone, TMEM126 (TMEM126) Family (TC 9.B.317)
============================================================

Transporter Classification Database family. Class 9: Incompletely Characterized Transport Systems; subclass 9.B: Putative transport proteins. 8 transport systems.

9.B.317.1.1  TMEM126B chaparone protein for Miltochondrial Complex I of 230 aas and 4 TMSs. See the family description for details (Fuhrmann et al. 2018).
Example: TM126 of Homo sapiens
Protein: TMEM126B (Q8IUX1) - Complex I assembly factor TMEM126B, mitochondrial - Homo sapiens (Human) - 4 TMS - Mitochondrion membrane / Multi-pass membrane protein

9.B.317.1.2  TMEM126A of 195 aas and 4 TMSs. This protein shows distant similarity to members of the mitochondrial carrier (MC) Family (2.A.29), but homology has not been established. Pathogenic splice variants have been detected that give rise to non-syndromic autosomal recessive optic atrophy (Kloth et al. 2019).
Example: TMEM126A of Homo sapiens
Protein: TMEM126A (Q9H061) - Transmembrane protein 126A - Homo sapiens (Human) - 4 TMS - Mitochondrion inner membrane / Multi-pass membrane protein

9.B.317.1.3  Uncharacterized protein, DmeI, of 223 aas and 4 TMSs.
Example: UP of Drosophila melanogaster (Fruit fly)
Protein: Tmem126 (Q9VLM7) - Transmembrane protein 126 - Drosophila melanogaster (Fruit fly) - 4 TMS

9.B.317.1.4  Uncharacterized protein of 202 aas and 4 TMSs.
Example: UP of Echinococcus granulosus (Hydatid tapeworm)
Protein: CDS15616.1 - tRNA specific adenosine deaminase protein - Echinococcus granulosus - 4 TMS

9.B.317.1.5  Uncharacterized protein of 236 aas and 4 TMSs.
Example: UP of Brachionus plicatilis
Protein: RNA04992.1 - transmembrane protein -like - Brachionus plicatilis - 4 TMS

9.B.317.1.6  Uncharacterized putative tRNA-specific adenosine deaminase-like protein 3 of 671 aas and 4 N-terminal TMSs homologous to TMEM126.
Example: UP of Clonorchis sinensis
Protein: RJW66591.1 - putative inactive tRNA-specific adenosine deaminase-like protein 3 - Clonorchis sinensis - 3 TMS

9.B.317.2.1  Uncharacterized protein of 274 aas and 4 TMSs.
Example: UP of Trichuris trichiura
Protein: CDW55652.1 - hypothetical protein TTRE_0000392501 - Trichuris trichiura - 5 TMS

9.B.317.2.2  Uncharacterized protein of 306 aas and 4 TMSs.
Example: UP of Ancylostoma caninum (dog hookworm)
Protein: RCN37802.1 - hypothetical protein ANCCAN_16316 - Ancylostoma caninum - 4 TMS